[6]-Gingerol (cpd07348) in ModelSEED biochemistry

formula C17H26O4, charge 0, mass 294.0; SMILES CCCCC[C@H](O)CC(=O)CCc1ccc(O)c(OC)c1; InChIKey NLDDIKRKFXEWBK-AWEZNQCLSA-N

Synonyms: (S)-(+)-[6]Gingerol; 6-Gingerol; 6-gingerol

KEGG C10462; MetaCyc CPD-13494

Formed in:
- S-Adenosyl-L-methionine + 1-(3,4-Dihydroxyphenyl)-5-hydroxy-3-decanone <=> S-Adenosyl-homocysteine + H+ + [6]-Gingerol (rxn14199, EC 2.1.1.-)
- 4 H+ + 1-Dehydro-[6]-gingerdione <=> [6]-Gingerol (rxn15796)